Phosphocreatine
Oryzias latipes, Comparative Toxicogenomics Database, MeSH D010725

Effects on cell and tissue processes:
- [bisphenol A affects amino acid metabolic process] which results in decreased abundance of Phosphocreatine, in Ovary (PMID 37581432)
